Organism: Homo sapiens

Complexes listed under this subunit:
[this subunit] x2 [PDB; PDB:4dfh, PDB:4hza]

Subunit: NECTIN2